Pathway figure: Notch signaling in the pathogenesis, progression and identification of potential targets for cholangiocarcinoma (Review)
Paper: Notch signaling in the pathogenesis, progression and identification of potential targets for cholangiocarcinoma (Review). Peeranate Vanaroj, et al. Mol Clin Oncol. 2022 Mar;16(3):66. PMC8825743, F3
Possible Homo sapiens genes, matched automatically to the figure's text: LTBR, EPHA2, MTOR, CAT
Possible Mus musculus genes, matched automatically to the figure's text: Ltbr, xn, Epha2, Mtor, ras, Notch1, Notch2, Notch3, Cat

Caption: Notch signaling and ist association with the pathogenesis, progression and chemotherapeutic targets in CCA. Notch receptors, such as Notch1, Notch2, Notch3 and Notch4, activate the Notch signaling pathway and promote CCA formation via NICD. The upstream signals of Notch, such as mTOR, PI3KCA, AKT, YAP and SNAIL, can promote the effects of the Notch signaling pathway by increasing Notch receptor expression levels. A direct ligand of Notch2, such as JAG1, can also upregulate Notch2 expression and can be upregulated by YAP. Notch1 can be induced by MFAP5 and is found in EGFP+ cells. Moreover, Notch1 can activate RAC1 to promote CCA formation, or induce NICD to increase cyclin E expression to promote CCA formation. Several interventions downregulate the expression of Notch receptors and suppress Notch signaling, including anti-LTβR, verteporfin, corilagin, XN, PDT, cinobufagin, PIK73, siRNA, shRNA/SMIs, DAPT, miRNA-34a and FLI-06. In addition, some modulators can inhibit certain Notch receptors but promote different Notch receptors, such as AEA, 2-AG, anti-Notch1 antibody, anti-Notch2 antibody and anti-JAG1 antibody. Some pathways, including the Hippo pathway, decrease Notch receptor expression levels, while others, such as the Wnt pathway, can promote CCA formation. CCA, cholangiocarcinoma; NICD, Notch intracellular domain; YAP, Yes-associated protein; PI3KCA, PIK3-catalytic subunit alpha; MFAP5, microfibrillar-associated protein 5; EGFP, enhanced green fluorescent protein-positive; RAC1, Ras-related C3 botulinum toxin substrate 1; LTβR, lymphotoxin β receptor; PDT, photodynamic therapy; siRNA, small inhibitory RNA; shRNA, short hairpin RNA; SMIs, small-molecule inhibitors; DAPT, γ-secretase inhibitor N-[N-(3,5-difluorophenacetyl)-L-alanyl]-S-phenylglycine t-butyl ester; miRNA, microRNA; AEA, anandamide; 2-AG, 2-arachidonylglycerol; XN, xanthohumol.
